Enzyme: D-ornithine 4,5-aminomutase
EC 5.4.3.5
Class: Isomerases > Intramolecular transferases > Transferring amino groups
Systematic name: D-ornithine 4,5-aminomutase
Also called: D-alpha-ornithine 5,4-aminomutase; D-ornithine aminomutase

Reaction
- D-ornithine = (2R,4S)-2,4-diaminopentanoate

Reactions in KEGG
- D-Ornithine <=> (2R,4S)-2,4-Diaminopentanoate (R02461)

Substrates
- D-ornithine

Products
- (2R,4S)-2,4-diaminopentanoate

Pathways
- D-Amino acid metabolism (map00470)
- Metabolic pathways (map01100)

Comment
- A pyridoxal-phosphate protein that requires a cobamide cofactor for activity.

Orthologs
- D-ornithine 4,5-aminomutase subunit beta (oraE, K17898)
- D-ornithine 4,5-aminomutase subunit alpha (oraS, K17899)

History
- EC 5.4.3.5 created 1972 as EC 5.4.3.1, transferred 1976 to EC 5.4.3.5, modified 2003

References
- Somack R and Costilow RN. Purification and properties of a pyridoxal phosphate and coenzyme B 12  dependent D- -ornithine 5,4-aminomutase. Biochemistry 12:2597-604 (1973) PMID:4711468
